Membrane Lipid Metabolism in Shigella sonnei Ss046
Subsystem of iSSON_1240, a genome-scale metabolic model of Shigella sonnei Ss046. It holds 52 reactions and 15 genes.

1. Acyl-CoA dehydrogenase (butanoyl-CoA), EC 1.3.99.3, 1.3.8.1, 1.3.99.-, 1.3.3.6, 1.3.8.7
   Butanoyl-CoA + FAD <=> Crotonoyl-CoA + FADH2  (cytosol)
   Genes: yafH [SSON_0263]

2. 3-hydroxyacyl-CoA dehydratase (3-hydroxybutanoyl-CoA), EC 4.2.1.150, 4.2.1.17, 4.2.1.55
   (S)-3-Hydroxybutanoyl-CoA <=> Crotonoyl-CoA + H2O  (cytosol)
   Genes: fadB [SSON_4019] or SSON_2397

3. Acyl-CoA dehydrogenase (hexanoyl-CoA), EC 1.3.99.3
   FAD + Hexanoyl-CoA (n-C6:0CoA) <=> FADH2 + Trans-Hex-2-enoyl-CoA  (cytosol)
   Genes: yafH [SSON_0263]

4. 3-hydroxyacyl-CoA dehydratase (3-hydroxyhexanoyl-CoA), EC 4.2.1.17, 4.2.1.74
   (S)-3-Hydroxyhexanoyl-CoA <=> H2O + Trans-Hex-2-enoyl-CoA  (cytosol)
   Genes: fadB [SSON_4019] or SSON_2397

5. Acyl-CoA dehydrogenase (octanoyl-CoA), EC 1.3.99.3, 1.3.99.-, 1.3.3.6, 1.3.8.8, 1.3.8.7
   FAD + Octanoyl-CoA (n-C8:0CoA) <=> FADH2 + Trans-Oct-2-enoyl-CoA  (cytosol)
   Genes: yafH [SSON_0263]

6. 3-hydroxyacyl-CoA dehydratase (3-hydroxyoctanoyl-CoA), EC 4.2.1.17, 4.2.1.74
   (S)-3-Hydroxyoctanoyl-CoA <=> H2O + Trans-Oct-2-enoyl-CoA  (cytosol)
   Genes: fadB [SSON_4019] or SSON_2397

7. Acyl-CoA dehydrogenase (decanoyl-CoA), EC 1.3.99.3
   Decanoyl-CoA (n-C10:0CoA) + FAD <=> Trans-Dec-2-enoyl-CoA + FADH2  (cytosol)
   Genes: yafH [SSON_0263]

8. 3-hydroxyacyl-CoA dehydratase (3-hydroxydecanoyl-CoA), EC 4.2.1.17, 4.2.1.74
   (S)-3-Hydroxydecanoyl-CoA <=> Trans-Dec-2-enoyl-CoA + H2O  (cytosol)
   Genes: fadB [SSON_4019] or SSON_2397

9. Acyl-CoA dehydrogenase (dodecanoyl-CoA), EC 1.3.99.3, 1.3.99.-, 1.3.3.6, 1.3.8.8, 1.3.8.7
   Dodecanoyl-CoA (n-C12:0CoA) + FAD <=> Trans-Dodec-2-enoyl-CoA + FADH2  (cytosol)
   Genes: yafH [SSON_0263]

10. 3-hydroxyacyl-CoA dehydratase (3-hydroxydodecanoyl-CoA), EC 4.2.1.17, 4.2.1.74
   (S)-3-Hydroxydodecanoyl-CoA <=> Trans-Dodec-2-enoyl-CoA + H2O  (cytosol)
   Genes: fadB [SSON_4019] or SSON_2397

11. Acyl-CoA dehydrogenase (tetradecanoyl-CoA), EC 1.3.99.3, 1.3.8.9, 1.3.99.-, 1.3.3.6, 1.3.8.8, 1.3.8.7
   FAD + Tetradecanoyl-CoA (n-C14:0CoA) <=> FADH2 + Trans-Tetradec-2-enoyl-CoA  (cytosol)
   Genes: yafH [SSON_0263]

12. 3-cis-2-trans-enoyl-CoA isomerase, EC 5.3.3.8
   Tetradecenoyl-CoA (n-C14:1CoA) <=> Trans-Tetradec-2-enoyl-CoA  (cytosol)
   Genes: fadB [SSON_4019]

13. 3-hydroxyacyl-CoA dehydratase (3-hydroxytetradecanoyl-CoA), EC 4.2.1.17, 4.2.1.74
   (S)-3-Hydroxytetradecanoyl-CoA <=> H2O + Trans-Tetradec-2-enoyl-CoA  (cytosol)
   Genes: fadB [SSON_4019] or SSON_2397

14. Acyl-CoA dehydrogenase (octadecanoyl-CoA)
   FAD + Stearoyl-CoA (n-C18:0CoA) <=> FADH2 + Trans-Octadec-2-enoyl-CoA  (cytosol)
   Genes: yafH [SSON_0263]

15. 3-cis-2-trans-enoyl-CoA isomerase, EC 5.3.3.8
   Octadecenoyl-CoA (n-C18:1CoA) <=> Trans-Octadec-2-enoyl-CoA  (cytosol)
   Genes: fadB [SSON_4019]

16. 3-hydroxyacyl-CoA dehydratase (3-hydroxyoctadecanoyl-CoA), EC 4.2.1.134, 4.2.1.17
   (S)-3-Hydroxyoctadecanoyl-CoA <=> H2O + Trans-Octadec-2-enoyl-CoA  (cytosol)
   Genes: fadB [SSON_4019] or SSON_2397

17. 3-cis-2-trans-enoyl-CoA isomerase, EC 5.3.3.8
   Hexadecenoyl-CoA (n-C16:1CoA) <=> Trans-Hexadec-2-enoyl-CoA  (cytosol)
   Genes: fadB [SSON_4019]

18. Acyl-CoA dehydrogenase (hexadecanoyl-CoA), EC 1.3.99.3, 1.3.8.9, 1.3.99.-, 1.3.3.6, 1.3.8.8, 1.3.8.7
   FAD + Palmitoyl-CoA (n-C16:0CoA) <=> FADH2 + Trans-Hexadec-2-enoyl-CoA  (cytosol)
   Genes: yafH [SSON_0263]

19. 3-hydroxyacyl-CoA dehydratase (3-hydroxyhexadecanoyl-CoA), EC 4.2.1.17, 4.2.1.74
   (S)-3-Hydroxyhexadecanoyl-CoA <=> H2O + Trans-Hexadec-2-enoyl-CoA  (cytosol)
   Genes: fadB [SSON_4019] or SSON_2397

20. 3-cis-2-trans-enoyl-CoA isomerase, EC 5.3.3.8
   Hexadecenoyl-CoA (n-C16:1CoA) => Trans-Hexadec-2-enoyl-CoA  (cytosol)
   Genes: fadB [SSON_4019]

21. 3-cis-2-trans-enoyl-CoA isomerase, EC 5.3.3.8
   Tetradecenoyl-CoA (n-C14:1CoA) => Trans-Tetradec-2-enoyl-CoA  (cytosol)
   Genes: fadB [SSON_4019]

22. 3-cis-2-trans-enoyl-CoA isomerase, EC 5.3.3.8
   Octadecenoyl-CoA (n-C18:1CoA) => Trans-Octadec-2-enoyl-CoA  (cytosol)
   Genes: fadB [SSON_4019]

23. Acetyl-CoA C-acetyltransferase, EC 2.3.1.9
   2 Acetyl-CoA <=> Acetoacetyl-CoA + CoA  (cytosol)
   Genes: atoB [SSON_2283] or SSON_2398 or fadA [SSON_4018]

24. 3-hydroxyacyl-CoA dehydrogenase (acetoacetyl-CoA), EC 1.1.1.35
   Acetoacetyl-CoA + H+ + NADH <=> (S)-3-Hydroxybutanoyl-CoA + NAD+  (cytosol)
   Genes: fadB [SSON_4019] or SSON_2397

25. 3-hydroxyacyl-CoA dehydrogenase (acetoacetyl-CoA), EC 1.1.1.35
   (S)-3-Hydroxybutanoyl-CoA + NAD+ => Acetoacetyl-CoA + H+ + NADH  (cytosol)
   Genes: fadB [SSON_4019] or SSON_2397

26. Acetyl-CoA C-acyltransferase (butanoyl-CoA) (r), EC 2.3.1.9, 2.3.1.16
   Acetyl-CoA + Butanoyl-CoA <=> 3-Oxohexanoyl-CoA + CoA  (cytosol)
   Genes: SSON_2398 or fadA [SSON_4018]

27. 3-hydroxyacyl-CoA dehydrogenase (3-oxohexanoyl-CoA), EC 1.1.1.35, 1.1.1.211
   3-Oxohexanoyl-CoA + H+ + NADH <=> (S)-3-Hydroxyhexanoyl-CoA + NAD+  (cytosol)
   Genes: fadB [SSON_4019] or SSON_2397

28. 3-hydroxyacyl-CoA dehydrogenase (3-oxohexanoyl-CoA), EC 1.1.1.35, 1.1.1.211
   (S)-3-Hydroxyhexanoyl-CoA + NAD+ => 3-Oxohexanoyl-CoA + H+ + NADH  (cytosol)
   Genes: fadB [SSON_4019] or SSON_2397

29. Acetyl-CoA C-acyltransferase (hexanoyl-CoA) (r), EC 2.3.1.9
   Acetyl-CoA + Hexanoyl-CoA (n-C6:0CoA) <=> 3-Oxooctanoyl-CoA + CoA  (cytosol)
   Genes: SSON_2398 or fadA [SSON_4018]

30. 3-hydroxyacyl-CoA dehydrogenase (3-oxooctanoyl-CoA), EC 1.1.1.35, 1.1.1.211
   3-Oxooctanoyl-CoA + H+ + NADH <=> (S)-3-Hydroxyoctanoyl-CoA + NAD+  (cytosol)
   Genes: fadB [SSON_4019] or SSON_2397

31. 3-hydroxyacyl-CoA dehydrogenase (3-oxooctanoyl-CoA), EC 1.1.1.35, 1.1.1.211
   (S)-3-Hydroxyoctanoyl-CoA + NAD+ => 3-Oxooctanoyl-CoA + H+ + NADH  (cytosol)
   Genes: SSON_2397 or fadB [SSON_4019]

32. Acetyl-CoA C-acyltransferase (octanoyl-CoA) (r), EC 2.3.1.9, 2.3.1.16
   Acetyl-CoA + Octanoyl-CoA (n-C8:0CoA) <=> 3-Oxodecanoyl-CoA + CoA  (cytosol)
   Genes: SSON_2398 or fadA [SSON_4018]

33. 3-hydroxyacyl-CoA dehydrogenase (3-oxodecanoyl-CoA), EC 1.1.1.35, 1.1.1.211
   3-Oxodecanoyl-CoA + H+ + NADH <=> (S)-3-Hydroxydecanoyl-CoA + NAD+  (cytosol)
   Genes: fadB [SSON_4019] or SSON_2397

34. 3-hydroxyacyl-CoA dehydrogenase (3-oxodecanoyl-CoA), EC 1.1.1.35, 1.1.1.211
   (S)-3-Hydroxydecanoyl-CoA + NAD+ => 3-Oxodecanoyl-CoA + H+ + NADH  (cytosol)
   Genes: fadB [SSON_4019] or SSON_2397

35. Acetyl-CoA C-acyltransferase (decanoyl-CoA) (r), EC 2.3.1.9
   Acetyl-CoA + Decanoyl-CoA (n-C10:0CoA) <=> 3-Oxododecanoyl-CoA + CoA  (cytosol)
   Genes: SSON_2398 or fadA [SSON_4018]

36. 3-hydroxyacyl-CoA dehydrogenase (3-oxododecanoyl-CoA), EC 1.1.1.35, 1.1.1.211
   3-Oxododecanoyl-CoA + H+ + NADH <=> (S)-3-Hydroxydodecanoyl-CoA + NAD+  (cytosol)
   Genes: fadB [SSON_4019] or SSON_2397

37. 3-hydroxyacyl-CoA dehydrogenase (3-oxododecanoyl-CoA), EC 1.1.1.35, 1.1.1.211
   (S)-3-Hydroxydodecanoyl-CoA + NAD+ => 3-Oxododecanoyl-CoA + H+ + NADH  (cytosol)
   Genes: fadB [SSON_4019] or SSON_2397

38. Acetyl-CoA C-acyltransferase (dodecanoyl-CoA) (r), EC 2.3.1.9, 2.3.1.16
   Acetyl-CoA + Dodecanoyl-CoA (n-C12:0CoA) <=> 3-Oxotetradecanoyl-CoA + CoA  (cytosol)
   Genes: SSON_2398 or fadA [SSON_4018]

39. 3-hydroxyacyl-CoA dehydrogenase (3-oxotetradecanoyl-CoA), EC 1.1.1.35, 1.1.1.211
   3-Oxotetradecanoyl-CoA + H+ + NADH <=> (S)-3-Hydroxytetradecanoyl-CoA + NAD+  (cytosol)
   Genes: fadB [SSON_4019] or SSON_2397

40. 3-hydroxyacyl-CoA dehydrogenase (3-oxotetradecanoyl-CoA), EC 1.1.1.35, 1.1.1.211
   (S)-3-Hydroxytetradecanoyl-CoA + NAD+ => 3-Oxotetradecanoyl-CoA + H+ + NADH  (cytosol)
   Genes: fadB [SSON_4019] or SSON_2397

41. Acetyl-CoA C-acyltransferase (tetradecanoyl-CoA) (r), EC 2.3.1.9, 2.3.1.16, 2.3.1.155
   Acetyl-CoA + Tetradecanoyl-CoA (n-C14:0CoA) <=> 3-Oxohexadecanoyl-CoA + CoA  (cytosol)
   Genes: SSON_2398 or fadA [SSON_4018]

42. 3-hydroxyacyl-CoA dehydrogenase (3-oxohexadecanoyl-CoA), EC 1.1.1.35, 1.1.1.211
   3-Oxohexadecanoyl-CoA + H+ + NADH <=> (S)-3-Hydroxyhexadecanoyl-CoA + NAD+  (cytosol)
   Genes: fadB [SSON_4019] or SSON_2397

43. 3-hydroxyacyl-CoA dehydrogenase (3-oxohexadecanoyl-CoA), EC 1.1.1.35, 1.1.1.211
   (S)-3-Hydroxyhexadecanoyl-CoA + NAD+ => 3-Oxohexadecanoyl-CoA + H+ + NADH  (cytosol)
   Genes: fadB [SSON_4019] or SSON_2397

44. Acetyl-CoA acyltransferase (hexadecanoyl-CoA), (r)
   3-Oxooctadecanoyl-CoA + CoA <=> Acetyl-CoA + Palmitoyl-CoA (n-C16:0CoA)  (cytosol)
   Genes: SSON_2398 or fadA [SSON_4018]

45. Acetyl-CoA carboxylase, EC 6.4.1.2
   Acetyl-CoA + ATP + Bicarbonate => ADP + H+ + Malonyl CoA + Phosphate  (cytosol)
   Genes: accA [SSON_0197] and accD [SSON_2374] and accB [SSON_3396] and accC [SSON_3397]

46. Malonyl-CoA-ACP transacylase, EC 2.3.1.85, 2.3.1.86, 2.3.1.0, 2.3.1.39, 2.3.1.-
   Acyl carrier protein + Malonyl CoA <=> CoA + Malonyl-[acyl-carrier protein]  (cytosol)
   Genes: acpP [SSON_1114] and fabD [SSON_1112]

47. Beta-ketoacyl-ACP synthase, EC 2.3.1.180, 2.3.1.85, 2.3.1.86, 2.3.1.179, 2.3.1.-, 2.3.1.41
   Acetyl-ACP + H+ + Malonyl-[acyl-carrier protein] => Acyl carrier protein + Acetoacetyl-ACP + CO2  (cytosol)
   Genes: fabB [SSON_2381] or fabF [SSON_1115]

48. Acetyl-CoA ACP transacylase, EC 2.3.1.180, 2.3.1.85, 2.3.1.86, 2.3.1.179, 2.3.1.-, 2.3.1.38, 2.3.1.41
   Acyl carrier protein + Acetyl-CoA <=> Acetyl-ACP + CoA  (cytosol)
   Genes: acpP [SSON_1114] and fabH [SSON_1111]

49. Beta-ketoacyl-ACP synthase (2), EC 2.3.1.180
   Acetyl-CoA + H+ + Malonyl-[acyl-carrier protein] => Acetoacetyl-ACP + CO2 + CoA  (cytosol)
   Genes: fabH [SSON_1111]

50. Malonyl-ACP decarboxylase, EC 4.1.1.87
   H+ + Malonyl-[acyl-carrier protein] => Acetyl-ACP + CO2  (cytosol)
   Genes: fabB [SSON_2381]

51. 3-hydroxyacyl-CoA dehydrogenase (3-oxooctadecanoyl-CoA), peroxisomal, EC 1.1.1.35
   3-Oxooctadecanoyl-CoA + H+ + NADH <=> (S)-3-Hydroxyoctadecanoyl-CoA + NAD+  (cytosol)
   Genes: fadB [SSON_4019] or SSON_2397

52. 3-hydroxyacyl-CoA dehydrogenase (3-oxooctadecanoyl-CoA), EC 1.1.1.35
   (S)-3-Hydroxyoctadecanoyl-CoA + NAD+ => 3-Oxooctadecanoyl-CoA + H+ + NADH  (cytosol)
   Genes: fadB [SSON_4019] or SSON_2397